Organism: Bacillus cereus (strain B4264)

Sub-pathway: L-seryl-tRNA(Sec) from L-serine and tRNA(Sec)
Step 1 of 1: Serine--tRNA ligase, gene serS (BCB4264_A0016), UniProt B7HII5, EC 6.1.1.11
  tRNA(Ser) + L-serine + ATP = L-seryl-tRNA(Ser) + AMP + diphosphate + H(+) [RHEA:12292]
  tRNA(Sec) + L-serine + ATP = L-seryl-tRNA(Sec) + AMP + diphosphate + H(+) [RHEA:42580]
  Location: Cytoplasm
  Function: Catalyzes the attachment of serine to tRNA(Ser). Is also able to aminoacylate tRNA(Sec) with serine, to form the misacylated tRNA L-seryl-tRNA(Sec), which will be further converted into selenocysteinyl-tRNA(Sec).
  Evidence for the pathway: by sequence model

Pathway: selenocysteinyl-tRNA(Sec) biosynthesis (aminoacyl-trna biosynthesis) in Bacillus cereus (strain B4264).
